Lycii Radicis Cortex
Mus musculus, Comparative Toxicogenomics Database, MeSH C000599698

Effects on cell and tissue processes:
- [Lycii Radicis Cortex results in increased abundance of kukoamine B] which results in increased biomineral tissue development, in Skull, Osteoblasts, Cell Line (PMID 31174394)
- [Lycii Radicis Cortex results in increased abundance of kukoamine B] which results in increased osteoblast differentiation, in Skull, Osteoblasts, Cell Line (PMID 31174394)
- [Lycii Radicis Cortex results in increased abundance of kukoamine B] which results in decreased osteoclast differentiation, in Bone Marrow, Monocytes, Cells, Cultured (PMID 31174394)
- [Lycii Radicis Cortex results in increased abundance of kukoamine B] which results in increased positive regulation of bone mineralization, in Bone and Bones (PMID 31174394)
